Propafenone
organism not stated, Comparative Toxicogenomics Database, MeSH D011405

Propafenone results in decreased activity of protein:
- CYP2D6 (PMID 18303146)
